Organism: Homo sapiens
Category: Drug Action

Compounds and other labels in the diagram
Teniposide

Pathway: Teniposide Drug Metabolism Action Pathway (PW144569)